Bbc3 (MGI:MGI:2181667)
Organism: Mus musculus
Type: Gene Ontology causal activity model

Annotated activities:
- Bbc3 acts causally upstream of or within intrinsic apoptotic signaling pathway by p53 class mediator [PMID 11463391]
- Bbc3 acts causally upstream of or within cellular response to ionizing radiation [PMID 16286009]
- Bbc3 acts causally upstream of or within apoptotic signaling pathway [PMID 11572983]
- Bbc3 acts causally upstream of or within intrinsic apoptotic signaling pathway in response to DNA damage by p53 class mediator (occurs in fibroblast) [PMID 16151013]
- Bbc3 acts causally upstream of or within positive regulation of apoptotic process [PMID 14500851, PMID 16832056]
- Bbc3 acts causally upstream of or within positive regulation of protein localization to mitochondrion (input Bax) [PMID 16705087]
- Bbc3 acts causally upstream of or within negative regulation of cell growth [PMID 11463391]
Other statements:
- Bbc3 (located in mitochondrial envelope) [PMID 11463391]